Regulon: Zur regulon
Species: Lactobacillus brevis ATCC 367
Database: RegPrecise 3
Biological process: Zinc homeostasis
Effector: Zinc ion, (Zn2+)
Regulator family: FUR
Regulator locus tag: LVIS_1778
Regulog: Zur - Lactobacillaceae
Regulator type: Transcription factor
Regulation mode: repressor
Size: 5 genes in 3 operons
Method: comparative genomics reconstruction; positions are relative to the first gene's start codon

Regulated operons:
Operon rpsN2
  Site: TAAAGCGTAATAATTACTATCAA at -37 (score 5.9)
  rpsN2 (LVIS_0360): Small subunit ribosomal protein S14, zinc-independent
Operon znuA-znuC-znuB
  Site: TAAACGGTAATCATTACTGTTTA at -46 (score 6.6)
  znuA (LVIS_0470): Zinc ABC transporter, substrate-binding protein
  znuC (LVIS_0471): Zinc ABC transporter, ATP-binding protein
  znuB (LVIS_0472): Zinc ABC transporter, permease protein
Operon znuA
  Site: TAAATAGTAATAATTACCATTTA at -41 (score 6.8)
  znuA (LVIS_0566): Zinc ABC transporter, substrate-binding protein
